D-NHEJ (DNA-PK dependent  NHEJ)
Signalling relations curated in SPIKE. Organism: Homo sapiens.
a pathway of non-homologousend-joining (NHEJ) that employs the products ofDNA-PKcs, KU70, KU80, LIG4, XRCC4 and Artemis1610-1623 Nucleic Acids Research, 2008, Vol. 36, No. 5Histone H1 functions as a stimulatory factorin backup pathways of NHEJ

Interacts with: APTX-XRCC4-LIG4 [PMID 18757890]